Complex: Amiloride-sensitive sodium channel complex, delta-beta-gamma
Organism: Homo sapiens
Complex Portal accession: CPX-313
Also called: Epithelial sodium channel complex, delta-beta-gamma variant; Epithelial Na+ channel complex, delta-beta-gamma variant; Amiloride-sensitive Na+ channel complex, delta-beta-gamma variant; Amiloride-sensitive sodium channel, ENaC; ENaC complex, delta-beta-gamma variant

Inward cation channel with high sodium selectivity but also permeable to lithium. Activated under low extracellular sodium concentrations and low extracellular pH and self-inhibited by high extracellular sodium concentrations. Activation is dependent on proteolytic cleavage of alpha and gamma subunits, post-translational modifications (such as glycosylation of beta subunit and palmitoylation) and possibly cyclic nucleotides that lift self-inhibition. Regulated by hormones such as aldosterone and vasopressin and inhibited by the diuretic amiloride. Although the channel activity itself is not voltage-gated, ameloride-sensitivity may be voltage-dependent. Channel gating and conductance are comparatively slow. Plays an essential role in electrolyte and blood pressure homeostasis, but also in airway surface liquid (ASL) homeostasis, which is important for proper clearance of mucus and pathogens. Mutations leading to a loss of ASL homeostatis are a trigger for cystic fibrosis. The inward sodium transport may trigger action potentials in neurons by gradually depolarizing membrane potentials. In nephrons may also be activated by shear stress potentially changing the conformation of the bulky extracellular loop or the transmembrane domains and thereby increasing channel opening times. May also play a role in salt and sour taste perception. Found in the apical membrane of many epithelial cell types, especially in the Aldosterone Sensitive Distal Nephron (ASDN), kidney, colon, lung and sweat glands but also in heart, liver, pancreas, skeletal muscle and blood leukocytes. Also expressed in vascular endothelia where their mechanical properties and function differ from epithelial sodium channels (ENaCs) in other tissues: vascular endothelia are ‘leaky’, allowing passive sodium transport through the membrane. Here, ENaCs are activated by increased external sodium concentrations that enhances the sodium influx into the cell. May stabilize F-actin through strengthening of the inter-subunits

Properties: The stoichiometry is uncertain and could be heterotrimeric, heterohexameric, heterononameric with equal ratios for the three subunits or heterotetrameric with delta-beta-gamma ratio of 2:1:1. The beta and gamma subunits regulate the channel activity and the delta subunit regulates channel conductance. Transmembrane domain (TM) 1 lines the plasma membrane, TM2 lines the channel.

Gene Ontology: sensory perception of salty taste (GO:0050914); sensory perception of sour taste (GO:0050915); sodium ion import across plasma membrane (GO:0098719); cellular response to aldosterone (GO:1904045); cellular response to acidic pH (GO:0071468); cellular sodium ion homeostasis (GO:0006883); regulation of blood pressure (GO:0008217); ligand-gated sodium channel activity (GO:0015280); cyclic nucleotide binding (GO:0030551); sodium ion binding (GO:0031402); lithium ion binding (GO:0031403); sodium channel complex (GO:0034706); cellular response to vasopressin (GO:1904117); zinc ion binding (GO:0008270); plasma membrane (GO:0005886)

Components:
SCNN1B (Epithelial sodium channel subunit beta, UniProt P51168)
SCNN1G (Epithelial sodium channel subunit gamma, UniProt P51170)
SCNN1D (Epithelial sodium channel subunit delta, UniProt P51172)

Antagonists: amiloride (CHEBI:2639); zinc ion (Zn2+, CHEBI:29105)
Disease: Pseudohypoaldosteronism type I (PHA1) [Orphanet:756]: a primary form of mineralocorticoid resistance presenting in the newborn with renal salt wasting, failure to thrive and dehydration. Caused by beta subunit loss of function mutation leading to decreased blood pressure.; Liddle syndrome (LIDDS) [MONDO:0008323]: a rare, autosomal dominant form of hypertension characterized by pseudoaldosteronism with hypokalemic alkalosis and severe early-onset hypertension associated with decreased plasmatic levels of potassium, renin and aldosterone. Caused by truncations of or mutation in PY motif of beta or gamma subunits leading to constitutive activation of the renal epithelial sodium channel. The PY motif contains the E3 ligase interaction site that is essential for the ubiquination and degradation of subunits. Constitutive activation of the epithelial sodium channel can also be caused by high dietary salt intake or excessive licorice consumption.; Hypertension [EFO:0000537]: persistently high systemic arterial blood pressure. Based on multiple readings, hypertension is currently defined as when systolic pressure is consistently greater than 140 mm Hg or when diastolic pressure is consistently 90 mm Hg or more. Loss of epithelial sodium channel self-inhibition activity under high sodium conditions leads to salt-sensitive hypertension [MP:0004217]: sustained high blood pressure that is maintained with the amount of salt consumed in the diet; blood pressure may return to normotensive with a low salt diet.; Cystic fibrosis (CF) [MONDO:0009061]: an autosomal recessive disorder characterized by the production of sweat with a high salt content and mucus secretions with an abnormal viscosity due to airway surface liquid (ASL) dehydration. As the mucus traps particles and pathogens a lack of regular mucus clearance in patients can lead to serious lung infections. The disease is chronic and generally progressive, with onset usually occurring during early childhood or, occasionally, at birth (meconium ileus). Virtually any internal organ may be involved but the principle manifestations concern the breathing apparatus (chronic bronchitis), pancreas (pancreatic insufficiency, adolescent diabetes and occasionally pancreatitis) and, more rarely, the intestine (stercoral obstruction) or liver (cirrhosis). The most common form of cystic fibrosis is associated with respiratory symptoms, digestive problems (steatorrhea and/or constipation), elevated sweat electrolytes and staturoponderal growth anomalies. Mortality and morbidity depend on the extent of bronchopulmonary involvement. Male sterility is a constant feature. Late-onset forms, which are usually only mild or monosymptomatic, have also been reported. Characterized by alterations in the CFTR protein (cystic fibrosis transmembrane conductance regulator, P13569). The absence of the CFTR in apical membranes causes (epithelial sodium channel) ENaC hyperactivity, excessive sodium absorption, ASL dehydration and acidification of the extracellular space leading to lung infections. SPLUNC1 negatively regulates ENaC activity and therefore maintains normal ASL homeostasis. Under ASL dehydration and acidic conditions this interaction is abolished.; Bronchiectasis [HP:0002110]: a bronchial disease that is a chronic inflammatory condition of one or more bronchi or bronchioles marked by dilatation and loss of elasticity of the walls resulting from damage to the airway wall leading to the formation of small sacs on the bronchial wall and impairment of cilia mobility in the lung. Inflammation of the bronchial wall increases mucus secretion which serves as a breeding ground for bacteria. Bronchiectasis is caused by repeated respiratory infections, immune deficiency disorders, hereditary disorders (cystic fibrosis or primary ciliary dyskinesia), mechanical factors (inhaled object or a lung tumor) or inhaling toxic substances.
Evidence: biological system reconstruction evidence based on inference from background scientific knowledge used in manual assertion (ECO:0005547)
References: PMID 24043776, PMID 12136275, PMID 16423824, PMID 15821171, PMID 21775436